DUVAL_6H_2muMTA-TREATMENT_UP
Arabidopsis thaliana, PlantGSEA

Up-regulated at least 2-fold at 6 h of 2 µM TA treatment (p-value < 0.05) (Table S2 PubmedID:19198845)

The plant cell wall determines cell shape and is the main barrier against environmental challenges. Perturbations in the cellulose content of the wall lead to global modifications in cellular homeostasis, as seen in cellulose synthase mutants or after inhibiting cellulose synthesis. In particular, application of inhibitors of cellulose synthesis such as thaxtomin A (TA) and isoxaben (IXB) initiates a programmed cell death (PCD) in Arabidopsis thaliana suspension cells that is dependent on de novo gene transcription. To further understand how TA and IXB activate PCD, a whole genome microarray analysis was performed on mRNA isolated from Arabidopsis suspension cells exposed to TA and IXB. More than 75% of the genes upregulated by TA were also upregulated by IXB, including genes encoding cell wall-related and calcium-binding proteins, defence/stress-related transcription factors, signalling components and cell death-related proteins. Comparisons with published transcriptional analyses revealed that half of these genes were also induced by ozone, wounding, bacterial elicitor, Yariv reagent, chitin and H2O2. These Data indicate that both IXB and TA activate a similar gene expression profile, which includes an important subset of genes generally induced in response to various biotic and abiotic stress. However, genes typically activated during the defence response mediated by classical salicylic acid, jasmonate or ethylene signalling pathways were not upregulated in response to TA and IXB. These results suggest that inhibition of cellulose synthesis induces PCD by the activation of common stress-related pathways that would somehow bypass the classical hormone-dependent defence pathways.

Authors: Liming Lai and Xijin Ge
Collection: Literature

Genes (254):
BEN1, AT1G13340, ACS6, TET8, HSFA3, AT3G23170, AGP18, MKS1, AT3G10040, AT1G17620, SYP21, AT1G72940, ATPMEPCRB, AT1G20520, PYL7, GA2OX2, S6K2, AT5G10040, NDL3, SDR2, BGLU46, GSTU11, BAP1, PMZ, FLA16,
4CL1, FLA9, MPK3, PFA-DSP3, AT1G14480, AT4G28140, CYP81D8, AT5G39670, WRKY75, AT4G18950, AT2G23120, TET9, AT2G32210, AT5G44350, MIOX2, BON1, AOC3, TPPD, ZF2, CAF1a, CZF1, AT3G49220, CYP707A3, AT1G44130, PUB22,
AT1G58420, CYP81F2, XTR6, AT3G55840, STZ, AT4G27280, AT2G38870, LOX4, ABCA7, AT4G34150, AT2G44500, AT3G15450, AT3G62260, AT1G77640, AT1G15010, AT5G25930, TCH3, NET4B, XTH30, PHI-1, BCS1, AT2G30930, AGP2, RALFL28, ATBFRUCT1,
PSK3, PUP18, AT1G33760, AT1G61890, NUDT7, RCAR1, AT2G35290, MAPKKK16, HSP17.6A, PAL2, AT2G39110, AT3G59350, AT5G41800, HMT-1, AT4G24110, IGMT1, bZIP1, UCC2, AT1G33055, AT4G27450, AT5G38700, AT3G46600, AT4G36500, AOS, AT1G66180,
J11, ERF2, DIC2, AT1G19530, AT1G72900, AT2G16660, cycp3;1, AT3G10980, AT2G32030, SOBIR1, GILP, COBL8, WRKY33, JAZ5, ZAT6, ERF11, EXLA1, ACS11, CYP706A2, AT5G45280, TIP, MYB15, ERF71, GSTF8, AT4G29780,
EXLA3, RAV2, AT5G19110, PPDK, AT2G46600, AT1G51620, AT5G39580, AT1G20070, AT5G43520, ACS7, HIR2, RHL41, AT2G27500, AT5G66985, AT1G18740, XTH15, AT3G29970, BME3, AT1G69840, AT1G05340, AT2G32190, SRO5, AT2G22880, PRA1.B4, CNGC13,
AT4G02170, SZF1, WRKY46, EXT4, AT4G35110, AT1G32920, CCoAOMT1, EXLA2, EXPA12, PMT6, UCP5, AT4G22470, RIPK, AT2G39650, AT1G56060, AGO3, CYP83B1, AT5G47070, AT5G06730, PUB23, CCR2, AT5G10695, MBF1C, AT3G60420, NAC019,
ATG8H, AT5G51190, BCB, AT4G33560, AT5G64870, RBOHD, DIR5, AGP20, WRKY40, AT1G59860, AT2G41640, GT2, XTH18, HSPRO2, AT4G39675, JAZ1, AT5G13200, ADT4, J8, CK1, XTH19, AT5G61620, TCH4, C4H, SEN1,
XTH24, Prx37, PBP1, ACS2, RING1, AT4G27652, SAG21, AT3G52800, AT2G24600, AT3G25600, NAC042, ERF104, NIP2;1, AT4G20860, AT1G50740, sks9, PA2, AT3G57450, ZAR1, RHA3B, AT1G63840, BCA4, PAD3, FBS1, AT2G47550,
AT5G42200, PG2, ERF5, HB1, AT4G36010, AT1G72430, AT5G24430, ATL2, GATL10, AT2G34930, GH9B5, DREB26, UDG4, AT2G36220, CML38, AGP4, ERD10, NHL3, AT4G39840, GSTF3, AT2G17850, ERD6, AGP22, PCR2, MKK9,
AT1G30720, AT2G01300, AT4G38410, ENODL8
